DTMP biosynthesis via salvage pathway in Shewanella halifaxensis (strain HAW-EB4)

Class: Pyrimidine metabolism

Sub-pathway: dTMP from thymine
Step 1 of 2: Thymidine phosphorylase, gene deoA (Shal_3135), UniProt B0TQ90, EC 2.4.2.4
  thymidine + phosphate = 2-deoxy-alpha-D-ribose 1-phosphate + thymine [RHEA:16037]
  Function: The enzymes which catalyze the reversible phosphorolysis of pyrimidine nucleosides are involved in the degradation of these compounds and in their utilization as carbon and energy sources, or in the rescue of pyrimidine bases for nucleotide synthesis.
  Evidence for the pathway: by sequence model
